Organism: Homo sapiens
Source: CORUM
Purification: pull down
Reference: PMID 10559189

Subunits (2):
- NKX3-1 (NK3 homeobox 1): Homeobox protein Nkx-3.1
- TLE1 (TLE family member 1, transcriptional corepressor): Transducin-like enhancer protein 1

Complex: NK-3-Groucho complex
NK-3 homeodomain protein can associate wih the human Groucho homolog TLE in the absence of DNA. This interaction translocates Groucho proteins from the cytoplasm into the nucleus. Since the authors did not specify NKX3 and TLE, we used NKX3-1 and TLE1.
Functions: nucleus; negative regulation of DNA-templated transcription
